Organism: Homo sapiens

Steps (the source gives no order; links and order are inferred where one step's product is used by another):

Reaction 1: Complex assembly
Reaction: alphav/beta3 Integrin/JAM-A → alphav/beta3 Integrin + JAM-A (F11R)
Catalysed by: FGF2 [extracellular region]
Where:
  alphav/beta3 Integrin/JAM-A = complex of beta3 Integrin (ITGB3), alphaV Integrin (ITGAV), JAM-A (F11R)
  alphav/beta3 Integrin = complex of beta3 Integrin (ITGB3), alphaV Integrin (ITGAV)
Evidence (PubMed): 12750158
Next: step 7, step 18, step 20, step 32, step 33, step 34, step 21, step 24, step 35, step 3, step 14, step 25, step 27, step 28, step 11, step 6, step 37, step 29, step 30, step 2

Reaction 2: Complex assembly
Reaction: alphav/beta3 Integrin + JAM-A (F11R) → alphav/beta3 Integrin/JAM-A
Catalysed by: Vitronectin (VTN)
Evidence (PubMed): 16418218
Next: step 1, step 31, step 23, step 36

Reaction 3: Complex assembly
Reaction: VEGFR2/VEGFA (dimer) {active} [plasma membrane] + alphav/beta3 Integrin → VEGFR2 homodimer/VEGFA homodimer/alphav/beta3 Integrin {active} [plasma membrane]
Where:
  VEGFR2/VEGFA (dimer) {active} = complex of 2 VEGFA, 2 VEGFR2 (KDR) {O4'-phospho-L-tyrosine at 951, O4'-phospho-L-tyrosine at 1054, O4'-phospho-L-tyrosine at 1059, O4'-phospho-L-tyrosine at 1175, O4'-phospho-L-tyrosine at 1214, O4'-phospho-L-tyrosine at 1305, O4'-phospho-L-tyrosine at 1309, O4'-phospho-L-tyrosine at 1319}
  VEGFR2 homodimer/VEGFA homodimer/alphav/beta3 Integrin {active} = complex of beta3 Integrin (ITGB3), alphaV Integrin (ITGAV), 2 VEGFA, 2 VEGFR2 (KDR) {O4'-phospho-L-tyrosine at 951, O4'-phospho-L-tyrosine at 1054, O4'-phospho-L-tyrosine at 1059, O4'-phospho-L-tyrosine at 1175, O4'-phospho-L-tyrosine at 1214, O4'-phospho-L-tyrosine at 1305, O4'-phospho-L-tyrosine at 1309, O4'-phospho-L-tyrosine at 1319}
Evidence (PubMed): 16760434
Next: step 4

Reaction 4
Reaction: Pyk2 (PTK2B) → Pyk2 (PTK2B) {active, O4'-phospho-L-tyrosine at 402}
Takes place in: cytoplasm
Catalysed by: VEGFR2 homodimer/VEGFA homodimer/alphav/beta3 Integrin {active} [plasma membrane]
Evidence (PubMed): 16760434
Next: step 5, step 6

Reaction 5
Reaction: FAK (PTK2) {O-phospho-L-serine at 732} → FAK (PTK2) {active, O4'-phospho-L-tyrosine at 407, O-phospho-L-serine at 732}
Takes place in: cytoplasm
Catalysed by: Pyk2 (PTK2B) {active, O4'-phospho-L-tyrosine at 402}
Evidence (PubMed): 16760434, 9182576
Next: step 9, step 10

Reaction 6: Complex assembly
Reaction: Pyk2 (PTK2B) {active, O4'-phospho-L-tyrosine at 402} [cytoplasm] + PI4 Kinase → PI4 Kinase/Pyk2
Catalysed by: alphav/beta3 Integrin | Vitronectin (VTN)
Where:
  PI4 Kinase = complex of PIK4CA (PI4KA), PI4K beta (PI4KB)
  PI4 Kinase/Pyk2 = complex of PIK4CA (PI4KA), Pyk2 (PTK2B) {active, O4'-phospho-L-tyrosine at 402}, PI4K beta (PI4KB) {active, O4'-phospho-L-tyrosine}
Evidence (PubMed): 11551924

Reaction 7: Complex assembly
Reaction: VEGFR2/VEGFA (dimer) {active} [plasma membrane] + ROCK (ROCK1) + alphav/beta3 Integrin + RHOA {active} + HSP90 (HSP90AA1) → VEGF/Rho/ROCK/alphav/beta3 Integrin {active} [plasma membrane]
Catalysed by: Vitronectin (VTN)
Where:
  VEGF/Rho/ROCK/alphav/beta3 Integrin {active} = complex of HSP90 (HSP90AA1), RHOA {active}, beta3 Integrin (ITGB3), alphaV Integrin (ITGAV), 2 VEGFA, ROCK (ROCK1) {active}, 2 VEGFR2 (KDR) {O4'-phospho-L-tyrosine at 951, O4'-phospho-L-tyrosine at 1054, O4'-phospho-L-tyrosine at 1059, O4'-phospho-L-tyrosine at 1175, O4'-phospho-L-tyrosine at 1214, O4'-phospho-L-tyrosine at 1305, O4'-phospho-L-tyrosine at 1309, O4'-phospho-L-tyrosine at 1319}
Evidence (PubMed): 15247219, 10022831, 16760434
Next: step 8

Reaction 8
Reaction: FAK (PTK2) → FAK (PTK2) {active, O4'-phospho-L-tyrosine at 407, O-phospho-L-serine at 732}
Takes place in: cytoplasm
Catalysed by: VEGF/Rho/ROCK/alphav/beta3 Integrin {active} [plasma membrane]
Evidence (PubMed): 16760434, 9182576
Next: step 9, step 10

Reaction 9: Complex assembly
Reaction: paxillin (PXN) + FAK (PTK2) {active, O4'-phospho-L-tyrosine at 407, O-phospho-L-serine at 732} [cytoplasm] → FAK/Paxillin {active} [cytoplasm]
Where:
  FAK/Paxillin {active} = complex of FAK (PTK2) {O4'-phospho-L-tyrosine at 407, O-phospho-L-serine at 732}, paxillin (PXN)
Evidence (PubMed): 16760434, 9182576
Next: cell migration

Reaction 10: Complex assembly
Reaction: Vinculin (VCL) + FAK (PTK2) {active, O4'-phospho-L-tyrosine at 407, O-phospho-L-serine at 732} [cytoplasm] → FAK/Vinculin {active, form 1} [cytoplasm]
Where:
  FAK/Vinculin {active, form 1} = complex of Vinculin (VCL), FAK (PTK2) {O4'-phospho-L-tyrosine at 407, O-phospho-L-serine at 732}
Evidence (PubMed): 15247219
Next: cell migration

Reaction 11: Complex assembly
Reaction: p130CAS (BCAR1) + alphav/beta3 Integrin + CSF1R + Cbl → alphav/beta3 Integrin/c-FMS/Cbl/Cas
Catalysed by: M-CSF (CSF1)
Where:
  alphav/beta3 Integrin/c-FMS/Cbl/Cas = complex of beta3 Integrin (ITGB3), alphaV Integrin (ITGAV), CSF1R {active, O4'-phospho-L-tyrosine}, Cbl {O4'-phospho-L-tyrosine}, p130CAS (BCAR1) {O4'-phospho-L-tyrosine}
Evidence (PubMed): 16600665
Next: step 12

Reaction 12
Reaction: Vav3 → Vav3 {active, O4'-phospho-L-tyrosine}
Catalysed by: alphav/beta3 Integrin/c-FMS/Cbl/Cas
Evidence (PubMed): 15711558
Next: step 13

Reaction 13
Reaction: RAC1/GDP → RAC1/GTP {active, form 1}
Catalysed by: Vav3 {active, O4'-phospho-L-tyrosine}
Where:
  RAC1/GDP = complex of Rac1, GDP
  RAC1/GTP {active, form 1} = complex of Rac1, GTP
Evidence (PubMed): 15711558
Next: cell adhesion, cell migration

Reaction 14: Complex assembly
Reaction: IGF-1R heterotetramer + IGF1 + IRS1 → IGF-1R heterotetramer/IGF1/IRS1 {form 1}
Catalysed by: alphav/beta3 Integrin | Fibronectin (FN1)
Where:
  IGF-1R heterotetramer = complex of 2 IGF-1R alpha (IGF1R), 2 IGF-IR beta (IGF1R)
  IGF-1R heterotetramer/IGF1/IRS1 {form 1} = complex of IRS1 {active, O4'-phospho-L-tyrosine}, 2 IGF1, 2 IGF-1R alpha (IGF1R), 2 IGF-IR beta (IGF1R)
Evidence (PubMed): 16195423
Next: step 16, step 15, step 17

Reaction 15
Reaction: Erk1-2 → Erk1-2-active (MAPK3) {active}
Catalysed by: IGF-1R heterotetramer/IGF1/IRS1 {form 1}
Where:
  Erk1-2 = any of Erk1 (MAPK3), Erk2 (MAPK1)
  Erk1-2-active (MAPK3) {active} = any of Erk1 (MAPK3) {active, O-phospho-L-threonine at 201, O4'-phospho-L-tyrosine at 203}, Erk2 (MAPK1) {active, O-phospho-L-threonine at 182, O4'-phospho-L-tyrosine at 184}
Evidence (PubMed): 16195423
Next: cell proliferation, angiogenesis, cell migration

Reaction 16: Complex assembly
Reaction: IGF-1R heterotetramer/IGF1/IRS1 {form 1} + SHP2 (PTPN11) {active} [cytoplasm] → IGF-1R heterotetramer/IGF1/IRS1/Shp2 {form 1}
Where:
  IGF-1R heterotetramer/IGF1/IRS1/Shp2 {form 1} = complex of IRS1 {active, O4'-phospho-L-tyrosine}, 2 IGF1, 2 IGF-1R alpha (IGF1R), 2 IGF-IR beta (IGF1R), SHP2 (PTPN11)
Evidence (PubMed): 16195423

Reaction 17
Reaction: p70S6K (RPS6KB1) → p70S6K (RPS6KB1) {active, O-phospho-L-serine at 394}
Takes place in: cytoplasm
Catalysed by: IGF-1R heterotetramer/IGF1/IRS1 {form 1}
Evidence (PubMed): 16195423

Reaction 18
Reaction: ILK → ILK {active}
Catalysed by: alphav/beta3 Integrin | Vitronectin (VTN)
Evidence (PubMed): 12642872
Next: step 19

Reaction 19
Reaction: Akt1 → Akt1 {active, O-phospho-L-serine at 473}
Takes place in: cytoplasm
Catalysed by: ILK {active}
Evidence (PubMed): 11313365

Reaction 20: Complex assembly
Reaction: Lactadherin (MFGE8) + alphav/beta3 Integrin → alphav/beta3 Integrin/Lactadherin
Where:
  alphav/beta3 Integrin/Lactadherin = complex of beta3 Integrin (ITGB3), alphaV Integrin (ITGAV), Lactadherin (MFGE8)
Evidence (PubMed): 10821695
Next: cell adhesion

Reaction 21: Complex assembly
Reaction: Tumstatin (COL4A3) + alphav/beta3 Integrin → alphav/beta3 Integrin/Tumstatin
Where:
  alphav/beta3 Integrin/Tumstatin = complex of beta3 Integrin (ITGB3), alphaV Integrin (ITGAV), Tumstatin (COL4A3)
Evidence (PubMed): 12682293, 10837460
Next: step 22

Reaction 22
Reaction: FAK (PTK2) → FAK (PTK2) {inactive}
Takes place in: cytoplasm
Catalysed by: alphav/beta3 Integrin/Tumstatin
Evidence (PubMed): 12682293

Reaction 23
Reaction: Erk1-2 → Erk1-2-active (MAPK3) {active}
Catalysed by: alphav/beta3 Integrin/JAM-A
Evidence (PubMed): 16418218
Next: cell proliferation, angiogenesis, cell migration

Reaction 24: Complex assembly
Reaction: alphav/beta3 Integrin + ppsTEM5 (ADGRA2) → alphav/beta3 Integrin/ppsTEM5
Where:
  alphav/beta3 Integrin/ppsTEM5 = complex of beta3 Integrin (ITGB3), alphaV Integrin (ITGAV), ppsTEM5 (ADGRA2)
Evidence (PubMed): 16982628
Next: regulation of cell-matrix adhesion

Reaction 25: Complex assembly
Reaction: alphav/beta3 Integrin + Osteopontin (SPP1) → alphaV/beta3 Integrin/Osteopontin
Where:
  alphaV/beta3 Integrin/Osteopontin = complex of Osteopontin (SPP1), beta3 Integrin (ITGB3), alphaV Integrin (ITGAV)
Next: step 26

Reaction 26: Complex assembly
Inputs: alphaV/beta3 Integrin/Osteopontin

Reaction 27
Reaction: Erk1-2 → Erk1-2-active (MAPK3) {active}
Catalysed by: alphav/beta3 Integrin | FGF2 [extracellular region] | JAM-A (F11R)
Evidence (PubMed): 9490736, 12750158
Next: cell proliferation, angiogenesis, cell migration

Reaction 28: Complex assembly
Reaction: alphav/beta3 Integrin + ANGPTL3 → alphav/beta3 Integrin/ANGPTL3
Where:
  alphav/beta3 Integrin/ANGPTL3 = complex of beta3 Integrin (ITGB3), alphaV Integrin (ITGAV), ANGPTL3
Evidence (PubMed): 11877390
Next: cell adhesion

Reaction 29: Complex assembly
Reaction: TGFBR2 + alphav/beta3 Integrin → alphav/beta3 Integrin/TGFBR2
Where:
  alphav/beta3 Integrin/TGFBR2 = complex of beta3 Integrin (ITGB3), alphaV Integrin (ITGAV), TGFBR2
Evidence (PubMed): 15187087
Next: cell proliferation

Reaction 30: Complex assembly
Reaction: alphav/beta3 Integrin + Caspase 8 (CASP8) → alphav/beta3 Integrin/Caspase 8
Catalysed by: Collagen
Where:
  alphav/beta3 Integrin/Caspase 8 = complex of beta3 Integrin/Caspase 8, alphaV Integrin (ITGAV)
  Collagen = any of Type XV Collagen, Type VII Collagen, Type XVI Collagen, Type III Collagen, Type II Collagen, Type XIV Collagen, Type XII Collagen, Type VI Collagen, Type V Collagen, Type VIII Collagen, Type X Collagen, Type IX Collagen, Type IV Collagen, Type XIII Collagen, Type XI Collagen, Type XVII Collagen, Type I Collagen
  Type VII Collagen = complex of 3 COL7A1
  Type III Collagen = complex of 3 COL3A1
  Type II Collagen = complex of 3 COL2A1
  Type VI Collagen = complex of COL6A2, COL6A1, COL6A3-5-6
  COL6A3-5-6 = any of COL6A5, COL6A6, COL6A3
  Type V Collagen = complex of 2 COL5A1, COL5A2
  Type IV Collagen = complex of 3 Collagen IV Family
  Collagen IV Family = any of COL4A4, COL4A3, COL4A6, COL4A2, COL4A1, COL4A5
  Type XI Collagen = complex of COL11A2, COL2A1, COL11A1
  Type I Collagen = complex of COL1A2, 2 COL1A1
Evidence (PubMed): 11684710
Next: apoptosis

Reaction 31
Reaction: FAK (PTK2) → FAK (PTK2) {active, O4'-phospho-L-tyrosine at 397}
Takes place in: cytoplasm
Catalysed by: alphav/beta3 Integrin/JAM-A
Evidence (PubMed): 16418218

Reaction 32: Complex assembly
Reaction: alphav/beta3 Integrin + Syndecan-1 (SDC1) → alphav/beta3 Integrin/Syndecan-1
Where:
  alphav/beta3 Integrin/Syndecan-1 = complex of Syndecan-1 (SDC1), beta3 Integrin (ITGB3), alphaV Integrin (ITGAV)
Evidence (PubMed): 15479743, 16720645

Reaction 33
Reaction: p27Kip1 (CDKN1B) → p27Kip1 (CDKN1B) {inactive}
Catalysed by: Vitronectin (VTN) | alphav/beta3 Integrin
Evidence (PubMed): 12642872, 11313365

Reaction 34
Reaction: PIK3C2A → PIK3C2A {active}
Catalysed by: alphav/beta3 Integrin | Vitronectin (VTN)
Evidence (PubMed): 12237112

Reaction 35: Complex assembly
Reaction: Pyk2 (PTK2B) [cytoplasm] + alphav/beta3 Integrin → alphav/beta3 Integrin/PYK2
Where:
  alphav/beta3 Integrin/PYK2 = complex of Pyk2 (PTK2B), beta3 Integrin (ITGB3), alphaV Integrin (ITGAV)

Reaction 36
Reaction: PI3K {form 2} → PI3K {active, form 1}
Takes place in: plasma membrane
Catalysed by: alphav/beta3 Integrin/JAM-A
Where:
  PI3K {form 2} = complex of P110-alpha (PIK3CA), PIK3R1
  PI3K {active, form 1} = complex of P110-alpha (PIK3CA), PIK3R1
Evidence (PubMed): 16418218

Reaction 37: Complex assembly
Reaction: alphav/beta3 Integrin + Talin (TLN1) → alphav/beta3 Integrin/Talin
Catalysed by: PI-4-5-P2 [plasma membrane]
Where:
  alphav/beta3 Integrin/Talin = complex of beta3 Integrin (ITGB3), alphaV Integrin (ITGAV), Talin (TLN1)

Reaction 38
Reaction: FAK (PTK2) → FAK (PTK2) {active, O-phospho-L-serine at 732, O4'-phospho-L-tyrosine at 861}
Takes place in: cytoplasm
Catalysed by: VEGFR2 homodimer/VEGFA homodimer/Src {active} [plasma membrane]
Where:
  VEGFR2 homodimer/VEGFA homodimer/Src {active} = complex of 2 VEGFA, 2 VEGFR2 (KDR) {O4'-phospho-L-tyrosine at 951, O4'-phospho-L-tyrosine at 1054, O4'-phospho-L-tyrosine at 1059, O4'-phospho-L-tyrosine at 1175, O4'-phospho-L-tyrosine at 1214, O4'-phospho-L-tyrosine at 1305, O4'-phospho-L-tyrosine at 1309, O4'-phospho-L-tyrosine at 1319}, Src {O4'-phospho-L-tyrosine at 419}
Evidence (PubMed): 15247219
Next: step 39

Reaction 39: Complex assembly
Reaction: Vinculin (VCL) + FAK (PTK2) {active, O-phospho-L-serine at 732, O4'-phospho-L-tyrosine at 861} [cytoplasm] → FAK/Vinculin {active, form 3} [cytoplasm]
Where:
  FAK/Vinculin {active, form 3} = complex of Vinculin (VCL), FAK (PTK2) {O-phospho-L-serine at 732, O4'-phospho-L-tyrosine at 861}
Evidence (PubMed): 15247219

Reaction 40
Reaction: FAK (PTK2) → FAK (PTK2) {active, O4'-phospho-L-tyrosine}
Takes place in: cytoplasm
Catalysed by: alphav/beta3 Integrin/Del1
Where:
  alphav/beta3 Integrin/Del1 = complex of beta3 Integrin (ITGB3), alphaV Integrin (ITGAV), Del1 (EDIL3)
Evidence (PubMed): 10196194

Genes (66): ADGRA2, AKT1, ANGPTL3, BCAR1, CASP8, CBL, CDKN1B, COL11A1, COL11A2, COL1A1, COL1A2, COL2A1, COL3A1, COL4A1, COL4A2, COL4A3, COL4A4, COL4A5, COL4A6, COL5A1, COL5A2, COL6A1, COL6A2, COL6A3, COL6A5, COL6A6, COL7A1, CSF1, CSF1R, EDIL3, F11R, FGF2, FN1, HSP90AA1, IGF1R, ILK, IRS1, ITGAV, ITGB3, KDR, MAPK1, MAPK3, MFGE8, P01343, PI4KA, PI4KB, PIK3C2A, PIK3CA, PIK3R1, PTK2, PTK2B, PTPN11, PXN, RAC1, RHOA, ROCK1, RPS6KB1, SDC1, SPP1, SRC, TGFBR2, TLN1, VAV3, VCL, VEGFA, VTN

These steps make up the pathway: Integrins in angiogenesis
NCI-Nature Pathway Interaction Database avb3_integrin_pathway

Outcomes:
- apoptosis: activated by: alphav/beta3 Integrin/Caspase 8
- regulation of cell-matrix adhesion: activated by: alphav/beta3 Integrin/ppsTEM5
- cell adhesion: activated by: alphav/beta3 Integrin/Lactadherin
- cell adhesion: activated by: alphav/beta3 Integrin/ANGPTL3
- angiogenesis: activated by: Erk1-2-active (MAPK3) {active}
- cell proliferation: activated by: alphav/beta3 Integrin/TGFBR2
- cell migration: activated by: FAK/Vinculin {active, form 1}
- cell migration: activated by: FAK/Paxillin {active}